microRNA: rno-miR-200a-3p
Species: Rattus norvegicus
Database: miRTarBase
Content: experimentally tested microRNA to target interactions; genes are those of the organism named

Repressed targets with strong evidence (7):
- Zeb2 (zinc finger E-box binding homeobox 2): Western blot; In situ hybridization, qRT-PCR, Western blot; Western blot, Other, In situ hybridization, qRT-PCR; PMID 19167416, 22012804, 19185571
- Sirt1 (sirtuin 1): Flow, Immunohistochemistry, Luciferase reporter assay, qRT-PCR, Western blot; PMID 28025657
- Cdk15 (cyclin-dependent kinase 15): ELISA, Luciferase reporter assay, qRT-PCR, Western blot; PMID 27819314
- Zeb1 (zinc finger E-box binding homeobox 1): Western blot; Microarray, qRT-PCR, Western blot; In situ hybridization, qRT-PCR, Western blot; PMID 19167416, 21176238, 22012804
- Rheb (Ras homolog, mTORC1 binding): Luciferase reporter assay (site TTTGTGACTATCTGACTTCGGA, ACGCCCCAACAGGAAACGAAGA); PMID 27121251
- Ctnnb1 (catenin beta 1): Immunohistochemistry, Luciferase reporter assay, qRT-PCR, Western blot; Flow, Luciferase reporter assay, qRT-PCR, Western blot; PMID 24242045, 24260215
- Tgfb2 (transforming growth factor, beta 2): Immunohistochemistry, Luciferase reporter assay, qRT-PCR, Western blot; PMID 24242045
